Deamido-bleomycins (cpd26927) in ModelSEED biochemistry

formula C50H71N16O22RS2, charge 0; SMILES *NC(=O)c1csc(-c2csc(CCNC(=O)[C@@H](NC(=O)[C@@H](C)[C@H](O)[C@@H](C)NC(=O)[C@@H](NC(=O)c3nc([C@H](CC(N)=O)NC[C@H]([NH3+])C(=O)[O-])nc(N)c3C)[C@@H](O[C@@H]3O[C@@H](CO)[C@@H](O)[C@H](O)[C@@H]3O[C@H]3O[C@H](CO)[C@@H](O)[C@H](OC(N)=O)[C@@H]3O)c3c[nH]cn3)[C@@H](C)O)n2)n1

Synonyms: a deamido-bleomycin

MetaCyc Deamido-bleomycins

Formed in:
- H2O + Bleomycins <=> Deamido-bleomycins (rxn18127, EC 3.4.22.40)
- H2O + Bleomycins <=> NH3 + Deamido-bleomycins (rxn59982)